BTRC: innate immunity interactions
Curated in InnateDB. Organism: Homo sapiens.

- APC physically interacts with BTRC (physical interaction). anti tag coimmunoprecipitation, kidney cell line, PMID 10074433
- BTRC interacts with ATF4 (physical association). nuclear magnetic resonance, PMID 18052253; affinity chromatography technology, PMID 16219772; affinity chromatography technology, PMID 11238952; anti bait coimmunoprecipitation, PMID 11238952; two hybrid, PMID 25416956
- BTRC interacts with CUL1 (physical association). anti bait coimmunoprecipitation, PMID 17318178; anti tag coimmunoprecipitation, epithelial cell, cervical cancer cell line, PMID 12609982; coimmunoprecipitation, epithelial cell, cervical cancer cell line, PMID 15917222; coimmunoprecipitation, epithelial cell, cervical cancer cell line, PMID 11850407; anti tag coimmunoprecipitation, epithelial cell, cervical cancer cell line, PMID 10066435; affinity chromatography technology, PMID 15966899; affinity chromatography technology, PMID 19615732; affinity chromatography technology, PMID 10531035; affinity chromatography technology, PMID 10066435; affinity chromatography technology, PMID 11850407; affinity chromatography technology, PMID 11483504; affinity chromatography technology, PMID 10713156; affinity chromatography technology, PMID 12609982; affinity chromatography technology, PMID 21249194; affinity chromatography technology, PMID 18056411; affinity chromatography technology, PMID 17318178; affinity chromatography technology, PMID 10644755; coimmunoprecipitation, PMID 10644755; coimmunoprecipitation, PMID 14603323; affinity chromatography technology, PMID 21145461; affinity chromatography technology, PMID 22851693; affinity chromatography technology, PMID 19150432; affinity chromatography technology, PMID 17215248; affinity chromatography technology, PMID 10023660; affinity chromatography technology, PMID 9990852; affinity chromatography technology, PMID 19966869; affinity chromatography technology, PMID 14603323; anti tag coimmunoprecipitation, epithelial cell, embryonic kidney cell line, PMID 21145461; affinity chromatography technology, PMID 25143387; affinity chromatography technology, PMID 25249620; anti tag coimmunoprecipitation, PMID 18354482
- BTRC interacts with FBXO5 (physical association). anti tag coimmunoprecipitation, epithelial cell, cervical cancer cell line, PMID 12791266
- BTRC interacts with HNRNPU (physical association). anti tag coimmunoprecipitation, kidney cell line, PMID 11850407; affinity chromatography technology, PMID 20797629
- BTRC interacts with Hnrnpu (physical association). anti tag coimmunoprecipitation, kidney cell line, PMID 11850407
- BTRC interacts with NFKB2 (physical association). affinity chromatography technology, PMID 16303288; anti tag coimmunoprecipitation, kidney cell line, PMID 16303288; anti bait coimmunoprecipitation, PMID 18617892; affinity chromatography technology, PMID 15140882; affinity chromatography technology, PMID 11994270; affinity chromatography technology, PMID 18617892; affinity chromatography technology, PMID 22388891
- BTRC interacts with PDCD4 (physical association). anti tag coimmunoprecipitation, kidney cell line, PMID 17053147; affinity chromatography technology, PMID 17053147; affinity chromatography technology, PMID 18296647; affinity chromatography technology, PMID 23056346; affinity chromatography technology, PMID 22586265; affinity chromatography technology, PMID 22669845
- BTRC interacts with Per3 (physical association). anti tag coimmunoprecipitation, kidney cell line, PMID 15917222
- BTRC physically interacts with Ctnnb1 (physical interaction). anti tag coimmunoprecipitation, neuroblast, brain, PMID 10074433; pull down, PMID 12417018
- BTRC physically interacts with NFKB1 (physical interaction). anti tag coimmunoprecipitation, kidney cell line, PMID 11158290; his pull down, fibroblast, kidney, PMID 10835356; anti tag coimmunoprecipitation, epithelial cell, cervical cancer cell line, PMID 12482991; pull down, PMID 12482991; enzymatic study, PMID 11953428; pull down, PMID 9990852
- BTRC physically interacts with NFKBIA (physical interaction). anti tag coimmunoprecipitation, kidney cell line, PMID 11158290; anti tag coimmunoprecipitation, epithelial cell, cervical cancer cell line, PMID 10075690; two hybrid, PMID 10075690; enzymatic study, PMID 20353940; enzymatic study, PMID 19933270; pull down, PMID 19933270; pull down, PMID 9990853; coimmunoprecipitation, PMID 9990853; enzymatic study, PMID 11027288; unspecified method, PMID 9990852; pull down, PMID 9990852; enzymatic study, PMID 9990852; enzymatic study, PMID 24464578; enzymatic study, PMID 24912152; pull down, PMID 24912152
- BTRC physically interacts with Nfkbia (physical interaction). anti tag coimmunoprecipitation, kidney cell line, PMID 15143182
- CASP3 interacts with BTRC (physical association). anti tag coimmunoprecipitation, kidney cell line, PMID 17217622; affinity chromatography technology, PMID 17217622
- CTNNB1 interacts with BTRC (physical association). anti tag coimmunoprecipitation, PMID 16376880; anti tag coimmunoprecipitation, kidney cell line, PMID 18354482; anti tag coimmunoprecipitation, kidney cell line, PMID 17053147; affinity chromatography technology, PMID 14516475; affinity chromatography technology, PMID 16798748; anti bait coimmunoprecipitation, PMID 20531388; anti tag coimmunoprecipitation, PMID 20531388; affinity chromatography technology, PMID 10228155; affinity chromatography technology, PMID 10074433; affinity chromatography technology, PMID 18354482; affinity chromatography technology, PMID 18650423; affinity chromatography technology, PMID 20531388; affinity chromatography technology, PMID 22912335; affinity chromatography technology, PMID 19061640; affinity chromatography technology, PMID 21466614; affinity chromatography technology, PMID 22017875; affinity chromatography technology, PMID 19150432; affinity chromatography technology, PMID 14706645; affinity chromatography technology, PMID 19966869; affinity chromatography technology, PMID 10023660; affinity chromatography technology, PMID 17053147; affinity chromatography technology, PMID 22682247; affinity chromatography technology, PMID 24469040; affinity chromatography technology, PMID 24501426; affinity chromatography technology, PMID 24451375; affinity chromatography technology, PMID 25149538; anti bait coimmunoprecipitation, PMID 24561623
- CTNNB1 physically interacts with BTRC (physical interaction). two hybrid, PMID 10074433; anti tag coimmunoprecipitation, kidney cell line, PMID 10074433; coimmunoprecipitation, kidney cell line, PMID 10074433; anti tag coimmunoprecipitation, kidney cell line, PMID 10023660; pull down, PMID 10228155; pull down, PMID 10074433; enzymatic study, PMID 18851830; pull down, PMID 18851830; unspecified method, PMID 9990852; enzymatic study, PMID 24464578; protein complementation assay, PMID 23514615; enzymatic study, PMID 24912152; coimmunoprecipitation, PMID 15735746
- Complex of 3 interactors (physical association). affinity chromatography technology, kidney cell line, PMID 11850407
- Complex of 3 interactors (physical association). anti tag coimmunoprecipitation, epithelial cell, ovary, PMID 10023660
- Complex of 3 interactors (physical association). anti tag coimmunoprecipitation, kidney cell line, PMID 10713156
- Complex of 4 interactors (physical association). anti tag coimmunoprecipitation, kidney cell line, PMID 10713156
- Complex of 4 interactors (physical association). anti tag coimmunoprecipitation, kidney cell line, PMID 11850407
- Complex of 4 interactors (ubiquitination; CDC34 as enzyme, NFKBIA as enzyme target, BTRC as enzyme, UBA1 as enzyme). ubiquitination reaction, PMID 10437795
- Complex of 4 interactors (ubiquitination; UBE2D1 as enzyme, NFKBIA as enzyme target, BTRC as enzyme, UBA1 as enzyme). ubiquitination reaction, PMID 10437795
- Complex of 5 interactors (ubiquitination reaction; BTRC as enzyme, SKP1 as enzyme, CUL1 as enzyme, NFKBIA as enzyme target). enzymatic study, kidney cell line, PMID 10713156
- GLI3 interacts with BTRC (physical association). anti tag coimmunoprecipitation, fibroblast, embryonic fibroblast cell line, PMID 16705181; affinity chromatography technology, PMID 16705181; affinity chromatography technology, PMID 16371461
- NFKBIA interacts with BTRC (physical association). affinity chromatography technology, PMID 11850407; anti tag coimmunoprecipitation, epithelial cell, cervical cancer cell line, PMID 10066435; affinity chromatography technology, PMID 9859996; affinity chromatography technology, PMID 10066435; affinity chromatography technology, PMID 10075690; affinity chromatography technology, PMID 20558726; affinity chromatography technology, PMID 22022389; affinity chromatography technology, PMID 19933270; affinity chromatography technology, PMID 20797629; affinity chromatography technology, PMID 10644755; affinity chromatography technology, PMID 9990853; coimmunoprecipitation, PMID 10644755; affinity chromatography technology, PMID 22388891; affinity chromatography technology, PMID 22590978; affinity chromatography technology, PMID 9990852; affinity chromatography technology, PMID 25190485
- PER1 interacts with BTRC (physical association). anti tag coimmunoprecipitation, kidney cell line, PMID 15917222; affinity chromatography technology, PMID 15917222; affinity chromatography technology, PMID 17463251
- REST interacts with BTRC (physical association). pull down, kidney cell line, PMID 18354483; affinity chromatography technology, PMID 18354483; anti tag coimmunoprecipitation, kidney cell line, PMID 18354482; coimmunoprecipitation, kidney cell line, PMID 18354482; affinity chromatography technology, PMID 18354482; affinity chromatography technology, PMID 24760862
- RNF7 interacts with BTRC (physical association). anti tag coimmunoprecipitation, kidney cell line, PMID 17217622; affinity chromatography technology, PMID 20638939
- SKP1 interacts with BTRC (physical association). anti tag coimmunoprecipitation, epithelial cell, cervical cancer cell line, PMID 12609982; anti tag coimmunoprecipitation, PMID 11850407; anti tag coimmunoprecipitation, epithelial cell, cervical cancer cell line, PMID 10066435; affinity chromatography technology, PMID 15070733; mammalian protein protein interaction trap, PMID 19159283; affinity chromatography technology, PMID 10531035; affinity chromatography technology, PMID 11483504; affinity chromatography technology, PMID 10228155; affinity chromatography technology, PMID 10514433; affinity chromatography technology, PMID 12609982; affinity chromatography technology, PMID 19933270; affinity chromatography technology, PMID 10644755; coimmunoprecipitation, PMID 10644755; two hybrid, PMID 9660940; affinity chromatography technology, PMID 16275325; affinity chromatography technology, PMID 22388891; affinity chromatography technology, PMID 19061640; affinity chromatography technology, PMID 10023660; affinity chromatography technology, PMID 9990852; affinity chromatography technology, PMID 17215248; affinity chromatography technology, PMID 14706645; affinity chromatography technology, PMID 17463251; affinity chromatography technology, PMID 24469040; affinity chromatography technology, PMID 24811168; anti tag coimmunoprecipitation, PMID 20596027
- SMAD4 interacts with BTRC (physical association). coimmunoprecipitation, epithelial cell, pancreatic ductal carcinoma cell, PMID 15855639; anti tag coimmunoprecipitation, epithelial cell, pancreatic ductal carcinoma cell, PMID 15855639; affinity chromatography technology, PMID 16865698; affinity chromatography technology, PMID 15855639; affinity chromatography technology, PMID 15314162; affinity chromatography technology, PMID 14988407
- TP63 interacts with BTRC (physical association). anti tag coimmunoprecipitation, kidney cell line, PMID 17965458; pull down, PMID 17965458; coimmunoprecipitation, keratinocyte cell line, PMID 17965458; affinity chromatography technology, PMID 17965458
- Ubiquitination reaction involving NFKBIA and BTRC (ubiquitination reaction; BTRC as enzyme, NFKBIA as enzyme target). enzymatic study, epithelial cell, cervical cancer cell line, PMID 10066435
- ZBTB46 interacts with BTRC (physical association). anti bait coimmunoprecipitation, epithelial cell, embryonic kidney cell line, PMID 26186194